Adar: innate immunity interactions
Curated in InnateDB. Organism: Mus musculus.

- Complex of 4 interactors (physical association; Irf9 dna, Adar dna). electrophoretic mobility supershift assay, embryonic fibroblast cell line, PMID 17332413
- Stat1 interacts with Adar (physical association; Adar dna). chromatin immunoprecipitation assays, embryonic fibroblast cell line, PMID 17332413; chromatin immunoprecipitation assay, fibroblast, embryonic fibroblast cell line, PMID 26335850
- Stat2 interacts with Adar (physical association; Adar dna). chromatin immunoprecipitation assay, fibroblast, embryonic fibroblast cell line, PMID 26335850